Yeast Apoptosis (SBML model, repository KevinJChen/cellcollective) (part 2 of 2)

Publication: PMID 23233838

Programmed cell death (PCD) is an essential cellular mechanism that is evolutionary conserved, mediated through various pathways and acts by integrating different stimuli. Many diseases such as neurodegenerative diseases and cancers are found to be caused by, or associated with, regulations in the cell death pathways. Yeast Saccharomyces cerevisiae, is a unicellular eukaryotic organism that shares with human cells components and pathways of the PCD and is therefore used as a model organism. Boolean modeling is becoming promising approach to capture qualitative behavior and describe essential properties of such complex networks. Here we present large literature-based and to our knowledge first Boolean model that combines pathways leading to apoptosis (a type of PCD) in yeast. Analysis of the yeast model confirmed experimental findings of anti-apoptotic role of Bir1p and pro-apoptotic role of Stm1p and revealed activation of the stress protein kinase Hog proposing the maximal level of activation upon heat stress. In addition we extended the yeast model and created an in silico humanized yeast in which human pro- and anti-apoptotic regulators Bcl-2 family and Valosin-contain protein (VCP) are included in the model. We showed that accumulation of Bax in silico humanized yeast shows apoptotic markers and that VCP is essential target of Akt Signaling. The presented Boolean model provides comprehensive description of yeast apoptosis network behavior. Extended model of humanized yeast gives new insights of how complex human disease like neurodegeneration can initially be tested.

- SLT2 [cytosol]: level 1 if S_30 = 1 or S_65 = 1 or S_59 = 1 and (not (S_40 = 1) or not (S_45 = 1)) or S_40 = 1 and (not (S_59 = 1) or not (S_45 = 1)) or S_45 = 1 and (not (S_59 = 1) or not (S_40 = 1)) or not (S_30 = 1 or S_65 = 1 or S_59 = 1 or S_40 = 1 or S_45 = 1); otherwise 0
   inputs: RLM1 [cytosol] (activates), Heat [extracellular] (activates), PTP2 [cytosol] (dual effect), SDP1 [cytosol] (dual effect), Stress [extracellular] (dual effect)
   SLT2  protein is independently activated by Heat [1,2] and RLM1 [1,2]. PTP2, SDP1, and Stress all individually inhibit activation of SLT2 protein [1,2] PTP2, SDP1, and Stress are listed as positive regulators with certain conditions in order to get equivalent behavior to the original expression SLT2 =(!PTP2) OR (!SDP1) OR (!Stress) OR (Heat) OR (RLM1).
- DesCyclinCCDK8 [cytosol]: level 1 if not (S_20 = 1); otherwise 0
   inputs: SLT2 [cytosol] (inhibits)
   *SLT2 negatively regulates DesCyclinCCDK8
- NMA111-NUC [cytosol]: level 1 if S_64 = 1; otherwise 0
   inputs: NMA111-CYT [cytosol] (activates)
   *NMA111-CYT positively regulates NMA111-NUC
- CDC6 [cytosol]: level 1 if S_1 = 1; otherwise 0
   inputs: Adozelesin [extracellular] (activates)
   *Adozelesin positively regulates CDC6
- SOD1 [cytosol]: level 1 if S_65 = 1; otherwise 0
   inputs: Heat [extracellular] (activates)
   *Heat positively regulates SOD1
- TOR1 [cytosol]: level 1 if S_45 = 1; otherwise 0
   inputs: Stress [extracellular] (activates)
   *Stress positively regulates TOR1
- CAMP [cytosol]: level 1 if S_3 = 1 or S_25 = 1; otherwise 0
   inputs: TOR1 [cytosol] (activates), AdenylateCyclase [cytosol] (activates)
   *AdenylateCyclase positively regulates cAMP *TOR1 positively regulates cAMP
- FIS1 [cytosol]: level 1 if S_51 = 1; otherwise 0
   inputs: HK [extracellular] (activates)
   *Housekeeping positively regulates FIS1
- Protosom [cytosol]: level 1 if S_23 = 1; otherwise 0
   inputs: CDC6 [cytosol] (activates)
   *CDC6 positively regulates Protosom complex
- RLM1 [cytosol]: level 1 if S_35 = 1 or S_20 = 1; otherwise 0
   inputs: SLT2 [cytosol] (activates), HOG1 [cytosol] (activates)
   HOG1 and SLT2 independently activate RLM1 [1,2]
- AIF1-MT [cytosol]: level 1 if S_51 = 1; otherwise 0
   inputs: HK [extracellular] (activates)
   *Housekeeping positively regulates AIF1-MT
- MEC1 [cytosol]: level 1 if S_69 = 1; otherwise 0
   inputs: AbnormalTelomer [extracellular] (activates)
   *Abnormal Telomerase positively regulates MEC1
- Tat-D [cytosol]: level 1 if S_28 = 1; otherwise 0
   inputs: MG2 [extracellular] (activates)
   *MG2 positively regulates Tat-D
- STE20-NUC [cytosol]: level 1 if S_61 = 1; otherwise 0
   inputs: STE20-CYT [cytosol] (activates)
   *STE20-CYT positively regulates STE20-NUC
- HOG1 [cytosol]: level 1 if S_38 = 1 and not (S_59 = 1) or S_45 = 1 or S_59 = 1 and not (S_38 = 1) or not (S_59 = 1 or S_45 = 1 or S_38 = 1); otherwise 0
   inputs: PTP2 [cytosol] (dual effect), Stress [extracellular] (activates), PTP3 [cytosol] (dual effect)
   *PTP2 negatively regulates HOG1 *PTP3 negatively regulates HOG1 *Stress positively regulates HOG1
- MCD1-MT [cytosol]: level 1 if S_51 = 1; otherwise 0
   inputs: HK [extracellular] (activates)
   *Housekeeping positively regulates MCD1-MT
- RPD3 [cytosol]: level 1 if S_45 = 1; otherwise 0
   inputs: Stress [extracellular] (activates)
   *Stress positively regulates RPD3
- PTP3 [cytosol]: level 1 if S_68 = 1; otherwise 0
   inputs: HOG1-Dep [cytosol] (activates)
   *HOG1-Dep positively regulates PTP3
- SDP1 [cytosol]: level 1 if S_63 = 1; otherwise 0
   inputs: MSN2-4 [cytosol] (activates)
   *MSN2-4 positively regulates SDP1
- NUC1-MT [cytosol]: level 1 if S_19 = 1; otherwise 0
   inputs: H2O2 [extracellular] (activates)
   *H2O2 positively regulates NUC1-MT
- SVF1 [cytosol]: level 1 if S_51 = 1; otherwise 0
   inputs: HK [extracellular] (activates)
   *Housekeeping positively regulates SVF1
- CytC-CYT [cytosol]: level 1 if S_10 = 1 or S_5 = 1; otherwise 0
   inputs: CDC48 [cytosol] (activates), CytC-MT [cytosol] (activates)
   *CDC48 positively regulates CytC-CYT CytC-MT positively regulates CytC-CYT
- MMI1 [cytosol]: level 1 if S_51 = 1; otherwise 0
   inputs: HK [extracellular] (activates)
   *Housekeeping positively regulates MMI1
- BIR1 [cytosol]: level 1 if not (S_22 = 1); otherwise 0
   inputs: NMA111-NUC [cytosol] (inhibits)
   *NMA111-NUC negatively regulates BIR1 [1,2]
- MDV1 [cytosol]: level 1 if S_51 = 1; otherwise 0
   inputs: HK [extracellular] (activates)
   *Housekeeping positively regulates MDV1
- HOS3 [cytosol]: level 1 if S_19 = 1; otherwise 0
   inputs: H2O2 [extracellular] (activates)
   *H2O2 positively regulates HOS3
- Apoptosis [cytosol]: level 1 if S_17 = 1 and (not (S_19 = 1) or not (S_16 = 1) or not (S_47 = 1) or not (S_41 = 1)) and not (S_57 = 1) or S_41 = 1 and (S_17 = 1 and S_19 = 1 and S_47 = 1 and (not (S_57 = 1) or not (S_16 = 1)) or (not (S_17 = 1) or not (S_19 = 1) or not (S_16 = 1) or not (S_47 = 1)) and not (S_57 = 1) or S_57 = 1 and S_16 = 1 and not (S_17 = 1) and not (S_19 = 1) and not (S_47 = 1) and not (S_15 = 1) and not (S_18 = 1) and not (S_4 = 1) or S_57 = 1 and S_16 = 1 and S_47 = 1 and not (S_17 = 1) and not (S_19 = 1)) or S_13 = 1 and ((not (S_17 = 1) or not (S_19 = 1) or not (S_47 = 1) or not (S_41 = 1)) and not (S_57 = 1) and not (S_16 = 1) or S_62 = 1) or S_4 = 1 and (not (S_57 = 1) or not (S_17 = 1) or not (S_19 = 1) or not (S_16 = 1) or not (S_47 = 1) or not (S_41 = 1) or S_17 = 1 and S_19 = 1 and S_16 = 1 and S_47 = 1 and S_41 = 1) or S_16 = 1 and (not (S_17 = 1) or not (S_19 = 1) or not (S_47 = 1) or not (S_41 = 1)) and not (S_57 = 1) or S_57 = 1 and (S_19 = 1 and S_16 = 1 and not (S_17 = 1) and not (S_18 = 1) and not (S_4 = 1) or (not (S_17 = 1) or not (S_19 = 1) or not (S_47 = 1) or not (S_41 = 1)) and not (S_16 = 1)) or S_15 = 1 and (not (S_57 = 1) or not (S_17 = 1) or not (S_19 = 1) or not (S_16 = 1) or not (S_47 = 1) or not (S_41 = 1)) and not (S_47 = 1 and S_57 = 1 and S_16 = 1) or S_47 = 1 and not (S_57 = 1) and not (S_17 = 1) and not (S_19 = 1) and not (S_16 = 1) and not (S_41 = 1) or S_18 = 1 and (not (S_57 = 1) or not (S_17 = 1) or not (S_19 = 1) or not (S_16 = 1) or not (S_47 = 1) or not (S_41 = 1) or S_17 = 1 and S_19 = 1 and S_47 = 1 and S_41 = 1) or S_19 = 1 and (not (S_17 = 1) or not (S_16 = 1) or not (S_47 = 1) or not (S_41 = 1)) and not (S_57 = 1) or S_62 = 1 and (not (S_17 = 1) or not (S_19 = 1) or not (S_16 = 1) or not (S_47 = 1) or not (S_41 = 1)) and not (S_57 = 1) or not (S_57 = 1 or S_17 = 1 or S_19 = 1 or S_16 = 1 or S_13 = 1 or S_47 = 1 or S_15 = 1 or S_62 = 1 or S_18 = 1 or S_41 = 1 or S_4 = 1); otherwise 0
   inputs: SNO1 [cytosol] (dual effect), POR1-2 [cytosol] (dual effect), H2O2 [extracellular] (dual effect), FVY10 [cytosol] (dual effect), CU2 [extracellular] (activates), BIR1 [cytosol] (dual effect), YCA1 [cytosol] (dual effect), CPR3 [extracellular] (activates), ROS-CYT [cytosol] (dual effect), AceticAcid [extracellular] (dual effect), DNA-Frag [cytosol] (dual effect)
   DNA-Frag positively regulates Apoptosis [1,4]. ROS-CYT positively regulates Apoptosis [1,5].
- KAP123 [cytosol]: level 1 if S_42 = 1; otherwise 0
   inputs: NUC1-MT [cytosol] (activates)
   *NUC1-MT positively regulates KAP123
- PKA [cytosol]: level 1 if S_65 = 1 or S_70 = 1; otherwise 0
   inputs: Heat [extracellular] (activates), RAS2 [cytosol] (activates)
   Heat and RAS2 both independently positively regulate PKA [1,2,3].
- NDI1 [cytosol]: level 1 if S_51 = 1; otherwise 0
   inputs: HK [extracellular] (activates)
   *Housekeeping positively regulates NDI1
- STM1-NUC [cytosol]: level 1 if S_8 = 1 and not (S_29 = 1); otherwise 0
   inputs: STM1-CYT [cytosol] (activates), Protosom [cytosol] (inhibits)
   *Protosom negatively regulates STM1-NUC in the presence of STM1-CYT
- SRO7 [cytosol]: level 1 if S_51 = 1; otherwise 0
   inputs: HK [extracellular] (activates)
   *Housekeeping positively regulates SRO7
- SNO1 [cytosol]: level 1 if S_51 = 1; otherwise 0
   inputs: HK [extracellular] (activates)
   *Housekeeping positively regulates SNO1
- NUC1-NUC [cytosol]: level 1 if S_52 = 1; otherwise 0
   inputs: KAP123 [cytosol] (activates)
   *KAP123 positively regulates NUC1-NUC
- PTP2 [cytosol]: level 1 if S_30 = 1; otherwise 0
   inputs: RLM1 [cytosol] (activates)
   The PTP2 protein is positively regulated by RLM1 [1,2].
- H2B [cytosol]: level 1 if S_37 = 1 or S_34 = 1 or S_49 = 1 or S_71 = 1 or S_58 = 1; otherwise 0
   inputs: NUC1-NUC [cytosol] (activates), RPD3 [cytosol] (activates), STE20-NUC [cytosol] (activates), HOS3 [cytosol] (activates), AIF1-NUC [cytosol] (activates)
   *AIF1-NUC positively regulates H2B *HOS3 positively regulates H2B *NUC1-NUC positively regulates H2B *RPD3 positively regulates H2B  *STE20-NUC positively re
- STE20-CYT [cytosol]: level 1 if S_9 = 1; otherwise 0
   inputs: MAPK [cytosol] (activates)
   *MAPK positively regulates STE20-CYT
- MSN2-4 [cytosol]: level 1 if S_53 = 1; otherwise 0
   inputs: PKA [cytosol] (activates)
   PKA positively regulates MSN2-4.
- NMA111-CYT [cytosol]: level 1 if S_65 = 1; otherwise 0
   inputs: Heat [extracellular] (activates)
   *Heat positively regulates NMA111-CYT
- SOD2 [cytosol]: level 1 if S_51 = 1; otherwise 0
   inputs: HK [extracellular] (activates)
   *Housekeeping positively regulates SOD2
- MT-Frag [cytosol]: level 1 if S_73 = 1 or S_19 = 1 and not (S_14 = 1) or S_48 = 1 and not (S_27 = 1); otherwise 0
   inputs: H2O2 [extracellular] (activates), MDV1 [cytosol] (activates), DRE2_TAH18 [cytosol] (inhibits), FIS1 [cytosol] (inhibits), MT-ALT [cytosol] (activates)
   *FIS1 negatively regulates MT-Frag *DRE2_TAH18 negatively regulates MT-Frag *MT-ALT positively regulates MT-Frag *H2O2 positively regulates MT-Frag *MDV1 positively regulates MT-Frag
- HOG1-Dep [cytosol]: level 1 if S_35 = 1; otherwise 0
   inputs: HOG1 [cytosol] (activates)
   *HOG1 positively regulates HOG1-Dep
- RAS2 [cytosol]: level 1 if S_25 = 1 or S_72 = 1; otherwise 0
   inputs: TOR1 [cytosol] (activates), RedActinDyn [extracellular] (activates)
   *RedActinDyn positively regulates RAS2 *TOR1 positively regulates RAS2
- AIF1-NUC [cytosol]: level 1 if S_31 = 1; otherwise 0
   inputs: AIF1-MT [cytosol] (activates)
   *AIF1-MT positively regulates AIF1-NUC
- MT-ALT [cytosol]: level 1 if S_67 = 1 or S_53 = 1 or S_46 = 1 or S_70 = 1; otherwise 0
   inputs: PKA [cytosol] (activates), MT-Frag [cytosol] (activates), RAS2 [cytosol] (activates), MMI1 [cytosol] (activates)
   *MMI1 positively regulates MT-ALT *MT-Frag positively regulates MT-ALT *PKA positively regulates MT-ALT *RAS2 positively regulates MT-ALT